Pathway: acetyl-CoA biosynthesis
Organism: Thermotoga petrophila (strain ATCC BAA-488 / DSM 13995 / JCM 10881 / RKU-1)

Class: Metabolic intermediate biosynthesis

Sub-pathway: acetyl-CoA from acetate
Step 1 of 2: Acetate kinase, gene ackA (Tpet_0650), UniProt A5IKE7, EC 2.7.2.1
  acetate + ATP = acetyl phosphate + ADP [RHEA:11352]
  Cofactors: Mg(2+), Mn(2+)
  Location: Cytoplasm
  Function: Catalyzes the formation of acetyl phosphate from acetate and ATP. Can also catalyze the reverse reaction.
  Evidence for the pathway: by sequence model
